Segun2018 - model of breast cancer determing Chemotherapy and Keto diet response (BioModels MODEL2003050001)

  optimal control theory is applied to find out the optimal drug adjustment as an input control of the system therapies to minimize the number of cancerous cells by considering different controlled combinations of administering the chemotherapy agent and ketogenic diet using the popular Pontryagin’s Maximum Principle. Numerical simulations were presented to validate our theoretical results. Model is encoded by Jinghoa Men and submitted to BioModels by Krishna  
Publication: Optimal Control Analysis of a Mathematical Model for Breast Cancer | Segun Isaac Oke, Maba Boniface Matadi, Sibusisso Southwell Xulu | Mathematical and Computational Applications , 4/ 2018 , Volume 23 , Issue 21 , DOI: 10.20944/preprints201802.0004.v1 | Department of Mathematical Sciences, University of Zululand, South Africa | In this paper, a mathematical model of breast cancer governed by a system of ordinary differential equations in the presence of chemotherapy treatment and ketogenic diet is discussed. Several comprehensive mathematical analyses were carried out using a variety of analytical methods to study the stability of the breast cancer model. Also, sufficient conditions on parameter values to ensure cancer persistence in the absence of anti-cancer drugs, ketogenic diet, and cancer emission when anti-cancer drugs, immune-booster, and ketogenic diet are included were established. Furthermore, optimal control theory is applied to discover the optimal drug adjustment as an input control of the system therapies in order to minimize the number of cancerous cells by considering different controlled combinations of administering the chemotherapy agent and ketogenic diet using the popular Pontryagin’s maximum principle. Numerical simulations are presented to validate our theoretical results

Format: SBML (L2V4)

Annotations: hasProperty (1 statement); Mathematical Modelling Ontology Ordinary differential equation model; isDescribedBy (1 statement)